Actin cytoskeleton regulation
Organism: Bos taurus. WikiPathways WP1062.
This pathway was inferred from Homo sapiens pathway WP51 with a 93.0% conversion rate.
Classified as: regulatory pathway; cell adhesion signaling pathway

http://www.genome.jp/kegg/pathway/hsa/hsa04810.html

Interactions (the order is not curated; it follows the arrows of the diagram):
1. LPS leads to F2
2. F2 leads to (F2R, CD14)
3. FN1 leads to ITGA1
4. ITGA1 leads to (BCAR1, CRK, PTK2)
5. ITGA1 leads to CSK
6. CSK leads to ARHGAP35
7. ARHGAP35 inhibits RHOA
8. RHOA inhibits (RAC1, RAC3, RAC2, RAC1P4, RAC1P2)
9. RHOA leads to ROCK1
10. RHOA leads to DIAPH1
11. (RAC1, RAC3, RAC2, RAC1P4, RAC1P2) leads to [MAPK Signaling pathway] (dashed line)
12. (RAC1, RAC3, RAC2, RAC1P4, RAC1P2) leads to IQGAP1
13. (RAC1, RAC3, RAC2, RAC1P4, RAC1P2) inhibits (NCKAP1, CYFIP2, ABI2)
14. (RAC1, RAC3, RAC2, RAC1P4, RAC1P2) leads to (PAK1, PAK2, PAK3, PAK4, PAK6, PAK7 (PAK5))
15. (RAC1, RAC3, RAC2, RAC1P4, RAC1P2) leads to BAIAP2
16. (RAC1, RAC3, RAC2, RAC1P4, RAC1P2) leads to PIP4K2A
17. [MAPK Signaling pathway] leads to Gene Expression (dashed line)
18. IQGAP1 leads to [Adherens junction pathway] (dashed line)
19. (NCKAP1, CYFIP2, ABI2) inhibits (WASF1, C22H3ORF10 (BRK1))
20. (WASF1, C22H3ORF10 (BRK1)) leads to ARPC5
21. ARPC5 -- (ACTB, ACTG1)
22. (PAK1, PAK2, PAK3, PAK4, PAK6, PAK7 (PAK5)) leads to [MAPK Signaling pathway] (dashed line)
23. (PAK1, PAK2, PAK3, PAK4, PAK6, PAK7 (PAK5)) leads to (ARHGEF6, ARHGEF7)
24. (PAK1, PAK2, PAK3, PAK4, PAK6, PAK7 (PAK5)) leads to LIMK1
25. (PAK1, PAK2, PAK3, PAK4, PAK6, PAK7 (PAK5)) inhibits MYLK
26. (ARHGEF6, ARHGEF7) leads to CDC42
27. (ARHGEF6, ARHGEF7) inhibits ARHGEF1
28. (ARHGEF6, ARHGEF7) leads to (RAC1, RAC3, RAC2, RAC1P4, RAC1P2)
29. CDC42 leads to [MAPK Signaling pathway] (dashed line)
30. CDC42 leads to DIAPH3
31. CDC42 leads to IQGAP1
32. CDC42 leads to WAS
33. CDC42 leads to (PAK1, PAK2, PAK3, PAK4, PAK6, PAK7 (PAK5))
34. DIAPH3 leads to BAIAP2
35. BAIAP2 leads to ENAH
36. ENAH leads to Actin polymerization (dashed line)
37. WAS leads to ARPC5
38. ARHGEF1 leads to RHOA
39. LIMK1 inhibits (CFL1, CFL2)
40. (CFL1, CFL2) leads to Stabilization of actin (dashed line)
41. MYLK leads to MYL1
42. BAIAP2 leads to WASF2
43. WASF2 leads to ARPC5
44. DIAPH1 leads to PFN1
45. PFN1 leads to Actin polymerization stress fiber (dashed line)
46. GPCR leads to GNG12
47. GNG12 leads to FGD1
48. GNG12 leads to (PAK1, PAK2, PAK3, PAK4, PAK6, PAK7 (PAK5))
49. FGD1 leads to CDC42
50. CD14 leads to (GNA12, GNA13)
51. (GNA12, GNA13) leads to ARHGEF1
52. SOS2 (L2HGDH) leads to RAS
53. RAS leads to (C-MOS, RAF1, BRAF)
54. RAS leads to PI3K
55. RAS leads to ARHGEF6
56. PI3K leads to PIP3
57. PIP3 leads to VAV1
58. VAV1 leads to (RAC1, RAC3, RAC2, RAC1P4, RAC1P2)
59. ARHGEF6 leads to (RAC1, RAC3, RAC2, RAC1P4, RAC1P2)
60. BRAF leads to MAP2K1
61. CRK leads to DOCK1
62. DOCK1 leads to (RAC1, RAC3, RAC2, RAC1P4, RAC1P2)
63. (MAP2K1, MAP2K2) leads to (MAPK1, MAPK3, MAPK4, MAPK6)
64. (MAPK1, MAPK3, MAPK4, MAPK6) inhibits (ROCK1, ROCK2)
65. (ROCK1, ROCK2) leads to SLC9A1
66. (ROCK1, ROCK2) leads to (PIP4K2A, PIP5K1A, PIP5K1B, PIP5K2B, PIP5K1C, PIP4K2C, PIP5KL1)
67. (ROCK1, ROCK2) leads to LIMK1
68. (ROCK1, ROCK2) inhibits PPP1R12A
69. (ROCK1, ROCK2) leads to (MYL1, MYL3)
70. SLC9A1 leads to VIL1
71. VIL1 leads to Focal adhesion assembly (dashed line)
72. (PIP4K2A, PIP5K1A, PIP5K1B, PIP5K2B, PIP5K1C, PIP4K2C, PIP5KL1) leads to PIP2
73. PIP2 leads to (VCL, ACTN1)
74. (VCL, ACTN1) leads to Focal adhesion assembly (dashed line)
75. (VCL, ACTN1) leads to Actin polymerization stress fiber (dashed line)
76. PPP1R12A inhibits (MYL1, MYL3)
77. (MYL1, MYL3) leads to Actomyosin assembly contraction (dashed line)
78. (APC, APC2) leads to ARHGEF4
79. ARHGEF4 leads to (RAC1, RAC3, RAC2, RAC1P4, RAC1P2)
80. ARHGEF7 leads to GIT1
81. GIT1 inhibits (EZR, RDX, MSN, PXN)
82. (EZR, RDX, MSN, PXN) leads to Focal adhesion assembly (dashed line)
83. TMSB4 leads to Actin polymerization (dashed line)
84. PFN1 leads to Actin polymerization (dashed line)
85. PFN1 -- (ACTB, ACTG1)
86. PIP4K2A leads to PIP2
87. PIP2 leads to VCL
88. PIP2 inhibits GSN
89. VCL leads to Focal complex assembly (dashed line)
90. GSN leads to Stabilization of actin (dashed line)
91. ? leads to (SSH3, SSH2, SSH1)
92. (SSH3, SSH2, SSH1) leads to (CFL1, CFL2)

Also drawn, without a connecting line: (RRAS, RRAS2, KRAS, MRAS, NRAS, RASSF7); (PIK3R4, PIK3C2A, PIK3C2B, PIK3C2G, PIK3C3, PIK3CA, PIK3CB, PIK3CD, PIK3CG, PIK3R2, PIK3R1, PIK3R3, PIK3R5); (EGFR, FGFR1, FGFR3, FGFR2, FGFR4, PDGFRA, PDGFRB); (CHRM1, CHRM2, CHRM3, BDKRB2, BDKRB1, CHRM5, CHRM4); (EGF, FGF1, FGF2, FGF3, FGF4, FGF5, FGF9, FGF20, PDGFB, FGF6, FGF11, FGF22, FGF7, FGF12, FGF17, FGF23, FGF8, FGF13, FGF18, FGF10, FGF21, FGF19, FGF14, FGF16, PDGFA); ACTB; ACTG1; MYH10

Genes and proteins (148): EGFR, ITGA1, F2R, F2, FN1, GNA12, SOS1, GNA13, ARHGEF6, CSK, VAV1, BCAR1, CRK, PTK2, MOS, MAP2K1, MAPK1, CHRM1, GNG12, FGD1, CDC42, IQGAP1, ARHGEF1, BAIAP2, ENAH, WAS, ARPC5, ACTB, RHOA, ROCK1, ARHGAP35, RAC1, RAC3, RAC2, CD14, EGF, FGF1, FGF2, FGF3, FGF4, FGF5, FGF9, FGF20, PDGFB, FGF6, FGF11, FGF22, FGF7, FGF12, FGF17, FGF23, FGF8, FGF13, FGF18, FGF10, FGF21, FGFR1, FGFR3, FGFR2, FGFR4, PDGFRA, PDGFRB, L2HGDH, RRAS, RRAS2, KRAS, PIK3R4, PIK3C2A, PIK3C2B, PIK3C2G, PIK3C3, PIK3CA, PIK3CB, PIK3CD, PIK3CG, PIK3R2, PIK3R1, PIK3R3, RAF1, BRAF, MAP2K2, MAPK3, MAPK4, MAPK6, DOCK1, CHRM2, CHRM3, BDKRB2, BDKRB1, CHRM5, ROCK2, ARHGEF7, APC, APC2, PAK1, PAK2, PAK3, PAK4, PAK6, PAK5, PFN1, WASF2, NCKAP1, WASF1, TMSB4, EZR, GIT1, RDX, SLC9A1, PIP4K2A, MSN, PIP5K1A, PIP5K1B, PIP5K1C, PIP4K2C, PIP5KL1, VCL, ACTN1, PPP1R12A, MYLK, LIMK1, MYL1, CFL1, MYL3, CFL2, GSN, MYH10, PIK3R5, MRAS, NRAS, RASSF7, FGF19, FGF14, FGF16, PDGFA, ARHGEF4, CYFIP2, BRK1, ACTG1, SSH3, SSH2, SSH1, DIAPH1, VIL1, PXN, CHRM4, ABI2, DIAPH3

Metabolites: Bradykinin (CAS 58-82-2), Acetylcholine (CAS 51-84-3), LPS (KEGG Compound C00338), PIP3 (KEGG Compound C05981), PIP2 (KEGG Compound C04637)

Linked pathways: Focal Adhesion pathway; Adherens junction pathway; MAPK Signaling pathway
Diagram labels: RTK; PI3K; RAS; Chemotactic factor; Chemotatic factor; GPCR; Growth Factor (GF); Filipodia; Lamellipodia; stress fiber